# NPR3
Organism: Homo sapiens
Protein name: Atrial natriuretic peptide receptor 3

Ligands in cell-cell communication lists:
1. OSTN (Osteocrin): listed by Baccin 2019 (via LIANA), CellChatDB (via LIANA), CellChatDB v2, CellPhoneDB (via LIANA), CellTalkDB, Cellinker (via LIANA), ConnectomeDB2025, EMBRACE (via LIANA), Guide to Pharmacology (via LIANA), ICELLNET (via LIANA), LIANA consensus, LRdb, NicheNet v1, NicheNet v2, OmniPath ligrecextra, Ramilowski 2015, connectomeDB2020, iTALK; OSTN signalling; secreted signaling; secreted ligand; inferred from the human pair; literature supported; inhibition; PMID 29326144, 17951249
2. NPPA (Natriuretic peptides A): listed by Baccin 2019 (via LIANA), CellPhoneDB (via LIANA), CellTalkDB, Cellinker (via LIANA), ConnectomeDB2025, EMBRACE (via LIANA), HPMR (via LIANA), LIANA consensus, LRdb, NicheNet v1, NicheNet v2, OmniPath ligrecextra, Qiao 2014, Ramilowski 2015, connectomeDB2020, iTALK; secreted ligand; literature supported; stimulation; PMID 2169733, 11533490, 1309330, 1672777, 1660465, 16870210, 12488235, 16713569
3. NPPC (C-type natriuretic peptide): listed by Baccin 2019 (via LIANA), CellPhoneDB (via LIANA), CellTalkDB, Cellinker (via LIANA), ConnectomeDB2025, EMBRACE (via LIANA), LIANA consensus, LRdb, NicheNet v1, NicheNet v2, OmniPath ligrecextra, Qiao 2014, Ramilowski 2015, connectomeDB2020, iTALK; secreted ligand; literature supported; predicted; stimulation; PMID 11533490, 1309330, 1672777, 1660465
4. NPPB (Natriuretic peptides B): listed by CellPhoneDB (via LIANA), CellTalkDB, Cellinker (via LIANA), ConnectomeDB2025, LIANA consensus, LRdb, NicheNet v1, NicheNet v2, OmniPath ligrecextra, Qiao 2014, Ramilowski 2015, connectomeDB2020, iTALK; secreted ligand; literature supported; stimulation; PMID 1309330, 7901875, 11533490, 16870210, 1660465, 1672777
5. VIP (VIP peptides): listed by CellTalkDB, ConnectomeDB2025, EMBRACE (via LIANA), LIANA consensus, LRdb, OmniPath ligrecextra, Ramilowski 2015, iTALK; inferred from the human pair; putative; PMID 16723209
6. Adenosine triphosphate: listed by MetaLinksDB; metabolite binding; score 450
7. Calcium: listed by MetaLinksDB; metabolite binding; score 524; score 518
8. Chloride ion: listed by MetaLinksDB; metabolite binding; score 886
9. D-Mannose: listed by MetaLinksDB; metabolite binding; score 800
10. Glycerol: listed by MetaLinksDB; metabolite binding; score 517
11. L-Fucose: listed by MetaLinksDB; metabolite binding; score 800
12. Oleic acid: listed by MetaLinksDB; metabolite binding; score 517
13. PSEN1 (Presenilin-1): listed by NicheNet v1; predicted
14. Sulfate: listed by MetaLinksDB; metabolite binding; score 664